# HrcA regulon

Organism: Eubacterium rectale ATCC 33656
Source: RegPrecise 3
Regulator type: Transcription factor
Regulation mode: repressor
Size: 16 genes in 8 operons
Method: comparative genomics reconstruction; positions are relative to the first gene's start codon

Regulated operons:
- clpB. Site: TTAGCACTCTCACTTGACGAGTGCTAA at -133 (score 7.2). Genes: clpB (EUBREC_2562): ATP-dependent Clp protease ATP-binding subunit ClpB.
- groES-groEL. Site: TTAGCACTCGAAAGAAATGAGTGCTAA at -20 (score 7.3). Genes: groES (EUBREC_2271): Heat shock protein 60 family co-chaperone GroES; groEL (EUBREC_2270): Heat shock protein 60 family chaperone GroEL.
- EUBREC_1574-htpG. Site: TTAGCACTCACTATTTTTGAGTGCTAA at -400 (score 7.5). Genes: EUBREC_1574: hypothetical protein; htpG (EUBREC_1573): Heat shock chaperone protein 90.
- hsp20-dnaJ2. Site: TTAGCACTCGCTATTGACGAGTGCTAA at -109 (score 7.3). Genes: hsp20 (EUBREC_2855): Heat shock protein Hsp20; dnaJ2 (EUBREC_2854): Chaperone protein DnaJ.
- hsp20. Site: TTAGCACTCGCTATTGACGAGTGCTAA at -204 (score 7.3). Genes: hsp20 (EUBREC_3351): Heat shock protein Hsp20.
- hsp20. Site: TTAGCACTCGCTATTGACGAGTGCTAA at -157 (score 7.3). Genes: hsp20 (EUBREC_3358): Heat shock protein Hsp20.
- hsp20. Site: TTAGCACTCTCTATTGACGAGTGCTAA at -157 (score 7.4). Genes: hsp20 (EUBREC_3394): Heat shock protein Hsp20.
- hrcA-grpE-EUBREC_1907-dnaK-dnaJ-dnaJ. Sites: TTAGCACTCGAGGGTTGACATTGCTAA at -123 (score 6.2); TTAGCACTCCAAAATACAGAGTGCTAA at -64 (score 7.1). Genes: hrcA (EUBREC_1909): heat-inducible transcription repressor HrcA; grpE (EUBREC_1908): Heat shock protein GrpE; EUBREC_1907: hypothetical protein; dnaK (EUBREC_1906): Chaperone protein DnaK; dnaJ (EUBREC_1905): Chaperone protein DnaJ; dnaJ (EUBREC_1904): Chaperone protein DnaJ.

Biological process: Heat shock response
Effector: Heat shock
Regulator family: HrcA
Regulator locus tag: EUBREC_1909
Regulog: HrcA - Clostridia-3
